Organism: Homo sapiens

Regulation collected from pathway and interaction resources:
TNK2 (Activated CDC42 kinase 1) activates [this gene product] [BioGRID, DOMINO, HPRD, Lit-BM-17, PhosphoPoint, SIGNOR, SPIKE, iPTMnet; PMID 16316319, 16137687, 11799118]
MYC (Myc proto-oncogene protein) inhibits [this gene product] [SPIKE; PMID 17093053]
FOXP3 (Forkhead box protein P3) regulates transcription of [this gene product] [HTRIdb; PMID 20554955]
Binding partners, no direction known: ADAM15 [DOMINO, HINT, HPRD, IntAct, Lit-BM-17, SPIKE; PMID 16374509, 10531379, 25825872, 16189514]; ADAM9 [HINT, HPRD, Lit-BM-17; PMID 10531379, 25825872]; FASLG [InnateDB, IntAct, Lit-BM-17, SPIKE; PMID 24291222, 19807924, 26186194]; MPHOSPH6 [HPRD, SPIKE; PMID 15231747, 16189514]; PALS2 [HPRD, SPIKE; PMID 15231747]; [this gene product] [DIP, HINT, IntAct, Lit-BM-17; PMID 18940612, 17948057, 23085988, 16316319]; SOS1 [HPRD, SPIKE; PMID 14679214, 17145710]; SOS2 [HPRD, SPIKE; PMID 14679214, 17145710]; SYNJ1 [DOMINO, HINT, IntAct, Lit-BM-17, SPIKE; PMID 16137687, 33961781]

Intercellular roles and location: intracellular, plasma membrane
SIGNOR pathways: Neurotransmitters release
SignaLink pathways: Receptor tyrosine kinase

Target: SNX9
Identifier: Q9Y5X1
Protein name: Sorting nexin-9